N-Nitrosodimethylamine: biotransformation pathway (enviPath, EAWAG-BBD)

N-Nitrosodimethylamine (NDMA) is a byproduct of chlorination and wastewater treatment. It is a mutagen and suspected carcinogen. It volatilizes from soil very easily, and can contaminate groundwater ([http://www.ncbi.nlm.nih.gov/pubmed/15647563|Yang et al. 2005]). There are several studies examining mammalian degradation, but less is known about its microbial degradation. The microbial metabolism begins when toluene-4-monooxygenase converts NDMA to N-nitrodimethylamine (NTDMA) by oxygenating the nitrogen. Several other enzymes with broad specificity, like alkane monooxygenases, can transform NDMA as well. Some example organisms include: Rhodococcus ruber ENV425P, Mycobacterium vaccae JOB5, and Methylosinus trichospoium OB3b ([http://www.ncbi.nlm.nih.gov/pubmed/15672376|Sharp et al. 2005]). N-Nitrodimethylamine is transformed to N-nitromethylamine (NTMA) and formaldehyde, which funnel to intermediary metabolism. Pseudomonas mendocina KR1 transformed this compound but could not grow on it or mineralize it significant amounts, suggesting the reaction is cometabolic. However, other reactions in the NDMA microbial degradation pathway are not yet understood. NDMA is also thought to become demethylated to form methanol by an unidentified minor pathway that resembles the mammalian demethylation. Formaldehyde was shown not to be reduced to methanol in Pseudomonas KR1 ([http://www.ncbi.nlm.nih.gov/pubmed/16950909|Fournier et al., 2006]). Methylamine was also detected, but it is not clear whether it is a product of NTDMA, NTMA, or part of a different pathway ([http://www.ncbi.nlm.nih.gov/pubmed/16346905|Kaplan et al., 1985]). It is also not clear whether formaldehyde is a product of methylamine, or the result of removing a hydroxylated methyl group from NDMA, as in in the mammalian oxidative pathway, or NTDMA (depicted below), as proposed in [http://www.ncbi.nlm.nih.gov/pubmed/16950909|Fournier et al., (2006)].